Lysergic acid (cpd04711) in ModelSEED biochemistry

formula C16H16N2O2, charge 0, mass 267.0; SMILES C[NH+]1CC(C(=O)[O-])C=C2c3cccc4[nH]cc(c34)C[C@H]21; InChIKey ZAGRKAFMISFKIO-LNUXAPHWSA-N

Synonyms: (8R)-9,10-didehydro-6-methylergoline-8-carboxylate; lysergate

KEGG C07541; MetaCyc CPD-12364

Formed in:
- 3 H2O + 2 H+ + Ergotamine => L-Alanine + L-Phenylalanine + L-Proline + Lysergic acid (rxn21781)
Consumed in:
- Lysergic acid => ergoline-8-carboxylic acid (rxn21778)
- L-Alanine + L-Phenylalanine + H+ + L-Proline + Lysergic acid + Acceptor <=> 3 H2O + Ergotamine + Donor-H2 (rxn45262)